Therapeutic Potential of Vital Transcription Factors in Alzheimer’s and Parkinson’s Disease With Particular Emphasis on Transcription Factor EB Mediated Autophagy
Therapeutic Potential of Vital Transcription Factors in Alzheimer’s and Parkinson’s Disease With Particular Emphasis on Transcription Factor EB Mediated Autophagy. Sachchida Nand Rai, et al. Front Neurosci. 2021;15:777347. PMC8712758, F2

Schematic representation of PI3K/AKT/GSK-3β mediated phosphorylation signaling pathway in Alzheimer’s disease.
